Automatic matches of the figure's words to Homo sapiens gene names (unchecked): CDK2, RAD50, ATM, MRE11, PALB2, ATR, BRCA2

Caption: Homologous recombination pathway activated in response to double-strand DNA breaks. Homologous recombination repair (HRR) is activated in response to the generation of DNA double-strand breaks (DSB). A set of genes recently associated with significantly increased risk of developing breast cancer (ATM, BARD1, BRCA1, BRCA2, CHEK2, PALB2, RAD51C and RAD51D) is heavily implicated in modulating HRR and cell cycle progression. After DSB recognition by the MRE11-RAD50-NBS11 complex, activated ATM and ATR phosphorylate BRCA1 that in turn binds BRIP1, BARD1 and PALB2. The latter protein will then connect with BRCA2. The BRCA1-PALB2-BRCA2 complex recruits RAD51 and its paralogs RAD51C and RAD51D on the DSBs in order to finalize their repair.
Paper: The other side of the coin: dissecting molecular mechanisms behind hereditary breast cancer in search of therapeutic opportunities. Stefania Stella, et al. Transl Oncol. 2021 Aug;14(8):101104. PMC8236548, F1
Pathway figure: Other side of the coin: dissecting molecular mechanisms behind hereditary breast cancer in search of therapeutic opportunities
